MNXR99815: Beta-N-acetylglucosaminylglycopeptide beta-1,4-galactosyltransferase, Golgi

Reaction: UDP (MNXM1102128) + Keratan sulfate II biosynthesis, precursor 4 (MNXM12014) = UDP-alpha-D-galactose (MNXM1104754) + Keratan sulfate II biosynthesis, precursor 3 (MNXM12012)
Not balanced or not checked.
Compounds:
- UDP (MNXM1102128; chebi:58223), C9H11N2O12P2, charge -3, SMILES O=C1C=CN([C@@H]2O[C@H](COP(=O)([O-])OP(=O)([O-])[O-])[C@@H](O)[C@H]2O)C(=O)N1
- Keratan sulfate II biosynthesis, precursor 4 (MNXM12014; biggM:ksii_core2_pre4)
- UDP-alpha-D-galactose (MNXM1104754; chebi:66914), C15H22N2O17P2, charge -2, SMILES O=C1C=CN([C@@H]2O[C@H](COP(=O)([O-])OP(=O)([O-])O[C@H]3O[C@H](CO)[C@H](O)[C@H](O)[C@H]3O)[C@@H](O)[C@H]2O)C(=O)N1
- Keratan sulfate II biosynthesis, precursor 3 (MNXM12012; biggM:ksii_core2_pre3)

The same reaction in each source database:
- BiGG G14T3g (Beta-N-acetylglucosaminylglycopeptide beta-1,4-galactosyltransferase, Golgi): H+ + Keratan sulfate II biosynthesis, precursor 4 + UDP C9H11N2O12P2 = UDPgalactose + Keratan sulfate II biosynthesis, precursor 3
